MNXR123209: tRNA 5-(aminomethyl)-2-thiouridylate-methyltransferase

Reaction: a 5-(aminomethyl)-2-thiouridine34 in tRNA (MNXM1100971) + S-adenosyl-L-methionine (MNXM1363767) = S-adenosyl-L-homocysteine (MNXM1102167) + a 5-[(methylamino)methyl]-2-thiouridine34 in tRNA (MNXM147921) + H(+) (MNXM1)
Mass and charge balanced.
Compounds:
- a 5-(aminomethyl)-2-thiouridine34 in tRNA (MNXM1100971; metacycM:tRNA-Containing-5AminoMe-2-ThioUrdines), C10H14N3O11P2S*2, charge -1, SMILES [*]OP(=O)([O-])OC[C@H]1O[C@@H](N2C=C(C[NH3+])C(=O)NC2=S)[C@H](O)[C@@H]1OP(=O)([O-])O[*]
- S-adenosyl-L-methionine (MNXM1363767; chebi:59789), C15H23N6O5S, charge 1, SMILES C[S+](CC[C@H]([NH3+])C(=O)[O-])C[C@H]1O[C@@H](N2C=NC3=C2N=CN=C3N)[C@H](O)[C@@H]1O
- S-adenosyl-L-homocysteine (MNXM1102167; chebi:57856), C14H20N6O5S, charge 0, SMILES NC1=NC=NC2=C1N=CN2[C@@H]1O[C@H](CSCC[C@H]([NH3+])C(=O)[O-])[C@@H](O)[C@H]1O
- a 5-[(methylamino)methyl]-2-thiouridine34 in tRNA (MNXM147921; metacycM:tRNA-Containing-5MeAminoMe-2-ThioU), C11H16N3O11P2S*2, charge -1, SMILES [*]OP(=O)([O-])OC[C@H]1O[C@@H](N2C=C(C[NH2+]C)C(=O)NC2=S)[C@H](O)[C@@H]1OP(=O)([O-])O[*]
- H(+) (MNXM1; mnx:PROTON), H, charge 1, SMILES [H+]
EC numbers: 2.1.1.61 (tRNA 5-(aminomethyl)-2-thiouridylate-methyltransferase)

The same reaction in each source database:
- MetaCyc RXN0-5144: S-adenosyl-L-methionine + a 5-(aminomethyl)-2-thiouridine34 in tRNA => S-adenosyl-L-homocysteine + a 5-[(methylamino)methyl]-2-thiouridine34 in tRNA + H+
- ModelSEED rxn43480: S-Adenosyl-L-methionine + tRNA-Containing-5AminoMe-2-ThioUrdines = S-Adenosyl-homocysteine + H+ + tRNA-Containing-5MeAminoMe-2-ThioU
